Drug group: Ertugliflozin
KEGG drug group DG02836

Class
Antidiabetic agent
DG02044  Hypoglycemic agent
DG01794  SGLT2 inhibitor
Metabolizing enzyme substrate
DG02924  UGT substrate
DG03188  UGT1A9 substrate
DG03190  UGT2B7 substrate

Members
D10313  Ertugliflozin (USAN/INN)
D11043  Ertugliflozin pidolate  <US>

Comment
ATC code: A10BK04
